Compound: Glycyrrhizinate dipotassium
KEGG compound C14049
Also called: Dipotassium glycyrrhizate; Dipotassium (3beta,20beta)-20-carboxy-11-oxo-30-norlean-12-en-3-yl-2-O-beta-D-gucopyranuronosyl-alpha-D-glucopyranosiduronate

Properties:
Formula: C42H60O16. 2K
Exact mass: 898.3155
Mol weight: 899.11

Comment:
Same as: D02264

Cross-references:
CAS: 68797-35-3
PubChem: 854287
ChEBI: 79402
